Category: Eph;Kinase
Organism: Homo sapiens
Source: Almen2009, classes

Members (10):
- EPHA1, EPHA10, EPHA3, EPHA4, EPHA7, EPHA8, EPHB1, EPHB2, EPHB3, EPHB4